Complex: Paip1-Ybx2 complex
Organism: Mus musculus
Source: CORUM 5.0

Subunits:
1. Paip1
2. Ybx2